Regulog: BLA_0357 - Bifidobacteriaceae
Species: Bifidobacteriaceae
Database: RegPrecise 3
Biological process: Galactooligosaccharide utilization
Regulator family: ROK
Regulator type: Transcription factor
Genomes: Bifidobacterium longum NCC2705 (2 genes); Bifidobacterium adolescentis ATCC 15703 (2 genes); Bifidobacterium longum subsp. infantis ATCC 15697 (2 genes); Bifidobacterium bifidum NCIMB 41171 (2 genes); Bifidobacterium dentium Bd1 (2 genes); Bifidobacterium animalis subsp. lactis AD011 (2 genes); Bifidobacterium breve DSM 20213 (2 genes); Bifidobacterium angulatum DSM 20098 (2 genes); Bifidobacterium gallicum DSM 20093 (2 genes)
Most common sites: TTTTTTAAAGTAAGTTTTCAAAA, TTTTGCAAATTTCTTTTCATAAA, TTCTAGAAAGTTGGTTTAAAAAA, TTTTGCAAATCTCTTTTCATAAA, TTCTAGAAAATTGATTTAAAAAA, TTATATAAAGTATGTTTATAAAA

Regulated gene orthologs, most conserved first:
- glgX (Glycogen debranching enzyme (EC 3.2.1.-)): 9 of 9 genomes (BL1573, BAD_0312, Blon_2243, BbifN4_010100007727, BDP_0421, BLA_0356, BIFBRE_00259, BIFANG_00707, BIFGAL_00793)
- BLA_0357 (Transcriptional regulator, ROK family): 8 of 9 genomes (BL1574, Blon_2242, BbifN4_010100007732, BDP_0425, BLA_0357, BIFBRE_00264, BIFANG_00714, BIFGAL_00794)
